Possible Homo sapiens genes, matched automatically to the figure's text: ENG, NR4A3, KIN, MFAP1

Caption: A model for the sequential development of the 5HT-activated signaling cascades in the tail sensory neurons. The subcellular pathway that links 5HT to modulation of excitability is fully expressed at the youngest stage of development that has been examined. Conversely, maturation of the subcellular pathway that links 5HT to spike broadening occurs through the final stage of juvenile development. For the effects of 5HT on excitability and spike duration in adult sensory neurons (C), the ionic currents that mediate these two forms of neuromodulation have been well characterized (IKS and IKV, respectively). Moreover, the second messenger systems that link the 5HT receptor to modulation of the ionic conductances have been characterized (PKA and PKC, respectively). Although we have not directly assayed identified ionic currents in juvenile sensory neurons, we hypothesize (indicated by question marks in A and B) that the modulation of ionic conductances underlying spike broadening and increased excitability are similar to those characterized in the adult. The posited developmental sequence of the pathway responsible for major spike broadening is illustrated in the three steps of the model. In the first step, the ionic conductance is expressed but cannot yet be modulated (A). In the second step, the conductance can be modulated by the second messenger but the second messenger cannot be activated by the neurotransmitter (B). In the final step, the neurotransmitter is now able to activate the second messenger and thereby complete the pathway (C).
Paper: Developmental emergence of different forms of neuromodulation in Aplysia sensory neurons. Emilie A. Marcus, et al. Proc Natl Acad Sci U S A. 1998 Apr 14;95(8):4726-4731. PMC22558, Figure 4
Pathway figure: A model for the sequential development of the 5HT-activated signaling cascades in the tail sensory neurons
